MNXR159101: Lecithin-Cholesterol Acyltransferase, Formation of 1-Palmitoylglycerophosphocholine

Reaction: Cholesterol ester (from FULLR2) + 1-hexadecanoyl-sn-glycero-3-phosphocholine = cholesterol + phosphatidylcholine(1+)
Not balanced or not checked.
Compounds:
- Cholesterol ester (from FULLR2) (MNXM10930; biggM:xolest2_hs), C28H45O2*, charge 0, SMILES [*]C(=O)O[C@H]1CC[C@@]2(C)C(=CC[C@H]3[C@@H]4CC[C@H]([C@H](C)CCCC(C)C)[C@@]4(C)CC[C@@H]32)C1
- 1-hexadecanoyl-sn-glycero-3-phosphocholine (MNXM1107742; chebi:72998), C24H50NO7P, charge 0, SMILES CCCCCCCCCCCCCCCC(=O)OC[C@@H](O)COP(=O)([O-])OCC[N+](C)(C)C
- cholesterol (MNXM726122; chebi:16113), C27H46O, charge 0, SMILES CC(C)CCC[C@@H](C)[C@H]1CC[C@H]2[C@@H]3CC=C4C[C@@H](O)CC[C@]4(C)[C@H]3CC[C@]12C
- phosphatidylcholine(1+) (MNXM726687; chebi:49183), C10H19NO8P*2, charge 1, SMILES [*]C(=O)OCC(COP(=O)(O)OCC[N+](C)(C)C)OC([*])=O

The same reaction in each source database:
- BiGG LCAT14e (Lecithin-Cholesterol Acyltransferase, Formation of 1-Palmitoylglycerophosphocholine): Cholesterol ester (from FULLR2) + 1-Palmitoylglycerophosphocholine = Chsterol c + Phosphatidylcholine (homo sapiens)
